dodecanal + NADP(+) + H2O = dodecanoate + NADPH + 2 H(+)
Rhea reaction RHEA:60724

Left side:
- dodecanal: CHEBI:27836; formula C12H24O, charge 0; SMILES CCCCCCCCCCCC=O
- NADP(+) [NADP(3−)]: CHEBI:58349; formula C21H25N7O17P3, charge -3; SMILES NC(=O)c1ccc[n+]([C@@H]2O[C@H](COP(=O)([O-])OP(=O)([O-])OC[C@H]3O[C@@H](n4cnc5c(N)ncnc54)[C@H](OP(=O)([O-])[O-])[C@@H]3O)[C@@H](O)[C@H]2O)c1
- H2O [water]: CHEBI:15377; formula H2O, charge 0; SMILES O
Right side:
- dodecanoate: CHEBI:18262; formula C12H23O2, charge -1; SMILES CCCCCCCCCCCC(=O)[O-]
- NADPH [NADPH(4−)]: CHEBI:57783; formula C21H26N7O17P3, charge -4; SMILES NC(=O)C1=CN([C@@H]2O[C@H](COP(=O)([O-])OP(=O)([O-])OC[C@H]3O[C@@H](n4cnc5c(N)ncnc54)[C@H](OP(=O)([O-])[O-])[C@@H]3O)[C@@H](O)[C@H]2O)C=CC1
- 2 x H(+) [hydron]: CHEBI:15378; formula H, charge 1; SMILES [H+]
Reaction SMILES (left to right): [H]C(=O)CCCCCCCCCCC.NC(=O)C1=CC=C[N+]([C@@H]2O[C@H](COP(=O)([O-])OP(=O)([O-])OC[C@H]3O[C@@H](N4C=NC5=C4N=CN=C5N)[C@H](OP(=O)([O-])[O-])[C@@H]3O)[C@@H](O)[C@H]2O)=C1.[H]O[H]>>CCCCCCCCCCCC(=O)[O-].NC(=O)C1=CN([C@@H]2O[C@H](COP(=O)([O-])OP(=O)([O-])OC[C@H]3O[C@@H](N4C=NC5=C4N=CN=C5N)[C@H](OP(=O)([O-])[O-])[C@@H]3O)[C@@H](O)[C@H]2O)C=CC1.[H+].[H+]
Status: approved, chemically balanced.
Gene Ontology function: GO:0033721 aldehyde dehydrogenase (NADP+) activity
Specific form of: a medium-chain fatty aldehyde + NADP(+) + H2O = a medium-chain fatty acid + NADPH + 2 H(+) (RHEA:80815)

Enzymes curated in Swiss-Prot (6 proteins, 6 organisms):
- Homo sapiens (Human): ALDH3A1, Aldehyde dehydrogenase 3A1 (P30838; physiological direction left-to-right; experimental; PMID:12943535)
- Tanacetum cinerariifolium (Dalmatian daisy) (Chrysanthemum cinerariifolium): ALDH1, Aldehyde dehydrogenase 1 (A0A2I7G3B0; physiological direction left-to-right; experimental; PMID:29122986)
- Bos taurus (Bovine): ALDH3A1, Aldehyde dehydrogenase 3A1 (P30907; physiological direction left-to-right; by similarity)
- Canis lupus familiaris (Dog) (Canis familiaris): ALDH3A1, Aldehyde dehydrogenase 3A1 (A3RF36; physiological direction left-to-right; by similarity)
- Mus musculus (Mouse): Aldh3a1, Aldehyde dehydrogenase 3A1 (P47739; physiological direction left-to-right; by similarity)
- Rattus norvegicus (Rat): Aldh3a1, Aldehyde dehydrogenase 3A1 (P11883; physiological direction left-to-right; by similarity)

Literature: PMID:29122986
